Feist2006_methanogenesis_OptiH2-CO2 (BioModels MODEL5662398146): genome-scale metabolic model of Methanosarcina barkeri
Publication: PMID 16738551

The model has 690 reactions, 628 metabolites and 0 genes. Metabolites by compartment: cytosol 558, extracellular 70.

Subsystems (reactions, genes):
- Reactions with no subsystem: 602, 0
- Transport reactions: 88, 0

Biomass reaction Mb Biomass function 70 GAM: 0.002698 2-O- 3 -hydroxy phytanyl-3-O-phytanyl-sn-glycero-l-phosphoethanolamine + 0.01012 2-O- 3 -hydroxy phytanyl-3-O-phytanyl-sn-glycerol-1-phospho-3 -sn-glycerol + 0.01349 2-O- 3 -hydroxyl phytanyl-3-O-phytanyl-sn-glycero-1-phospho-myo-inositol + 0.01147 2-O- 3 -hydroxy phytanyl-3-O-phytanyl-sn-glycero-l-phosphoserine + 5e-05 Acetyl-CoA + 0.00474 Adenosylcobalamin-HBI + 0.5621 L-Alanine + 0.001 AMP + 0.3237 L-Arginine + 0.2638 L-Asparagine + 0.2638 L-Aspartate + 70.1846 ATP + 6e-06 Coenzyme A + 0.0005 coenzyme b + 0.02056 coenzyme m + 0.1379 CTP + 0.1002 L-Cysteine + 0.03312 dATP + 0.02153 dCTP + 0.02153 dGTP + 0.000674 2 3-O-phytanyl-sn-glycero-1-phosphoethanolamine + 0.000674 2 3-di-O-phytanyl-sn-glycerol-1-phospho-3 -sn-glycerol + 0.002698 2 3-O-phytanyl-sn-glycero-1-phospho-myo-inositol + 0.001349 2 3-O-phytanyl-sn-glycero-1-phosphoserine + 0.03312 dTTP + 5e-06 coenzyme F390 adenosine + 5e-06 coenzyme F390 guanosine + 4.3e-05 coenzyme ferredoxin 420-2 oxidized + 2.6e-05 coenzyme ferredoxin 420-3 + 0.000374 coenzyme ferredoxin 420-4 + 0.000299 coenzyme ferredoxin 420-5 + 1.1e-05 coenzyme ferredoxin 420-6 + 1e-06 coenzyme ferredoxin 420-7 + 0.002 coenzyme F430 + 0.01619 glucosaminyl archaetidyl-myo-inositol + 0.288 L-Glutamine + 0.288 L-Glutamate + 0.6704 Glycine + 0.01543 glycogen + 0.2222 GTP + 70 H2O + 0.02362 tetrahydrosarcinapterin + 0.1037 L-Histidine + 0.0047 sym-Homospermidine + 0.3179 L-Isoleucine + 0.493 L-Leucine + 0.3755 L-Lysine + 0.1682 L-Methionine + 0.00215 Nicotinamide adenine dinucleotide + 5e-05 Nicotinamide adenine dinucleotide - reduced + 0.00013 Nicotinamide adenine dinucleotide phosphate + 0.0004 Nicotinamide adenine dinucleotide phosphate - reduced + 0.2027 L-Phenylalanine + 0.2419 L-Proline + 0.0262 Putrescine + 0.2361 L-Serine + 3e-06 Succinyl-CoA + 6.1e-05 5 6 7 8-Tetrahydrofolate + 0.2776 L-Threonine + 0.0622 L-Tryptophan + 0.1509 L-Tyrosine + 0.1489 UTP + 0.4631 L-Valine => 69.998 ADP + 69.9976 H+ + 70 Phosphate + 0.799 Diphosphate